Biosynthesis of unsaturated fatty acids in Corynebacterium striatum
Subsystem of iCstr1054FB23 (BioModels MODEL2304270001), a genome-scale metabolic model of Corynebacterium striatum. It holds 2 reactions and 2 genes.

1. Fatty-acid-CoA thioesterase (hexadecanoate), EC 3.1.2.2, 3.1.2.22
   H2O + Palmitoyl-CoA (n-C16:0CoA) -> CoA + H+ + Hexadecanoate (n-C16:0)  (default)
   Genes: I6I11_03225 or I6I11_06695

2. Fatty-acid-CoA thioesterase (octadecanoate), EC 3.1.2.2
   H2O + Stearoyl-CoA (n-C18:0CoA) -> CoA + H+ + Octadecanoate (n-C18:0)  (default)
   Genes: I6I11_03225

Genes: I6I11_03225, I6I11_06695